Ortholog: sulfide dehydrogenase subunit alpha
KEGG ortholog K20202
Symbol: sudA
EC: 1.8.1.19

## Functional classification
KEGG Orthology (KO) > Not Included in Pathway or Brite > Unclassified: metabolism > Enzymes with EC numbers
Enzymes > 1. Oxidoreductases > 1.8  Acting on a sulfur group of donors > 1.8.1  With NAD+ or NADP+ as acceptor > 1.8.1.19  sulfide dehydrogenase

## Cross-references
COG: COG0493

## References
Hagen WR et al. Novel structure and redox chemistry of the prosthetic groups of the iron-sulfur flavoprotein sulfide dehydrogenase from Pyrococcus furiosus; evidence for a [2Fe-2S] cluster with Asp(Cys)3 ligands. J Biol Inorg Chem 5:527-34 (2000) doi:10.1007/PL00021452
